FATE OF ALT-INHIBITED CANCER CELLS
Alternative Lengthening of Telomeres: building bridges to connect chromosome ends. Song My Hoang, et al. Trends Cancer. ;6(3):247-260. PMC7199893, F4

ALT cancer cells must maintain a balance between pro- and anti-recombinogenic signals. A shift from this equilibrium poses a therapeutic vulnerability that can be exploited for selective killing of ALT cancers. Synthetic lethality with ATRX/DAXX is a promising target since ATRX/DAXX loss of function mutations are prevalent in ALT cancers. Similarly, ALT-associated PML bodies (APBs) is an attractive target for therapy since APBs are unique to ALT cancers and are implicated in telomere metabolism of ALT cells. Disruption of APBs with infection of Herpes Simplex Virus-1 (HSV-1) or depletion of TSPYL5 have been shown to elicit cytotoxicity. In addition, several lines of evidence report that inhibition of HDR factors perturbs ALT activity and provokes to cell death. Intriguingly, the absence of STING in ALT cancers enables activation of the pro-survival autophagic pathway. This reliance on autophagy may present a unique opportunity in ALT cancers to tip the balance in favor of apoptotic cell death.

Candidate Homo sapiens genes, from OCR of the figure and alias matching: DAXX, ATRX, PML, TSPYL5, ATR, SMC5, SMC6, FANCM, TOP3A, BLM, RAD52, SLX4IP, RAD51AP1
